interleukin 2 (IL2)
Organism: Homo sapiens

Receptors in cell-cell communication lists:
- IL2R A/B/G: listed by Kirouac 2010